SynGO synapse annotation of Sema4d
GO-CAM causal activity model. Organism: Rattus norvegicus.
Rationale: Figure 5: in biochemical fractions prepared from rat hippocampal tissue, Sema4D is enriched in P2 as compared to homogenate and in synaptic membranes as compared to P2 (homogenate < P2 < LP1). Figure 2: The extracellular domain of Sema4D is required for GABAergic synapse formation ( but not the intracellular C-terminus, Fig. 1). Figure 4: Sema4D promotes GABAergic synaptogenesis as a membrane bound molecule. Figure 6: Sema4D is required for proper GABAergic but not glutamatergic synapse development. authors conclude: "Because Sema4D does not require its intracellular domain to regulate synapse formation, it is possible that Sema4D does not need to interact with intracellular scaffolding proteins nor undergo intracellular post-translational modifications such as phosphorylation to regulate GABAergic synapse development. We postulate that the specificity of Sema4D activity arises via interaction(s) with receptor(s) on the appropriate presynaptic interneuron. Indeed, the high affinity Sema4D receptor PlexinB1 (Tamagnone et al. 1999) is required for the ability of the soluble, extracellular domain of Sema4D to promote GABAergic synapse formation (Kuzirian et al. 2013). Thus, we favor a model whereby Sema4D, localized to the postsynaptic membrane of GABAergic synapses, promotes synapse formation via a trans-synaptic interaction with PlexinB1 expressed on the presynaptic terminal of GABAergic interneurons.". Experimental description: M&M: "Biochemical Fractionation was performed as described previously (Robbins et al. 2010; Dunah & Standaert 2001) (also diagrammed in Supplementary Fig. 3). Briefly, postnatal day 12 rats were sacrificed by decapitation and hippocampal tissue was isolated under a dissection microscope." antibody: anti-Sema4D mAb (BD Biosciences, 1:500) "The polyclonal antibody recognizing Sema4D was generated by inoculating rabbits (Covance Research Products) against a GST-Sema4D fusion protein containing amino acids 774-841 (Sema4D GENE ID 20354) from the C-terminus of Sema4D. The anti-serum was verified by screening lysates of hippocampal tissue isolated from either Sema4D+/+ or Sema4D-/- mice (Shi et al. 2000)."
Gene products: Sema4d

Annotated activities:
1. activity of Sema4d [cell fractionation, immunodetection assay, qualitative western immunoblotting: PMID 24036351]
   occurs in: postsynaptic membrane (part of hippocampal formation) [PMID 24036351]